Calcitriol (cpd01156) in ModelSEED biochemistry

formula C27H44O3, charge 0, mass 416.0; SMILES C=C1/C(=C\C=C2/CCC[C@]3(C)[C@@H]([C@H](C)CCCC(C)(C)O)CC[C@@H]23)C[C@@H](O)C[C@@H]1O; InChIKey GMRQFYUYWCNGIN-NKMMMXOESA-N

Synonyms: (1S,3R,5Z,7E)-9,10-seco-5,7,10(19)-cholestatriene-1,3,25-triol; (1S,3R,5Z,7E)-9,10-secocholesta-5,7,10(19)-triene-1,3,25-triol; (1S,3R,5Z,7E)-9,10-secocholesta-5,7,10-triene-1,3,25-triol; (1alpha,3beta,5Z,7E)-9,10-secocholesta-5,7,10(19)-triene-1,3,25-triol; (5Z,7E)-(1S,3R)-9,10-secocholesta-5,7,10(19)-triene-1,3,25-triol; 1,25-DHCC; 1,25-dihydroxyvitamin D3; 1-alpha-25-Dihydroxyvitamin D3

KEGG C01673; MetaCyc CALCITRIOL; ChEBI 17823; BiGG cat

Formed in:
- NADPH + O2 + H+ + Calcidiol => H2O + NADP + Calcitriol (rxn02578, EC 1.14.13.13)
- O2 + 2 H+ + Calcidiol + 2 Reduced-ferredoxins <=> H2O + Calcitriol + 2 Oxidized-ferredoxins (rxn40937, EC 1.14.15.22)
- O2 + 2 H+ + Calcidiol + 2 Reduced-adrenal-ferredoxins <=> H2O + Calcitriol + 2 Oxidized-adrenal-ferredoxins (rxn46448)
- O2 + 2 H+ + Calcidiol + 2 Reduced adrenodoxin <=> H2O + Calcitriol + 2 Oxidized adrenodoxin (rxn49358)
- O2 + 2 H+ + 2 Reduced adrenodoxin + 1 alpha-hydroxyvitamin D3 <=> H2O + Calcitriol + 2 Oxidized adrenodoxin (rxn52316)
- O2 + 1 alpha-hydroxyvitamin D3 + reduced [NADPH--hemoprotein reductase] <=> H2O + H+ + Calcitriol + oxidized [NADPH--hemoprotein reductase] (rxn52781)
- O2 + 2 H+ + Calcidiol + 2 reduced [2Fe-2S]-[ferredoxin] <=> H2O + Calcitriol + 2 oxidized [2Fe-2S]-[ferredoxin] (rxn53005)
Consumed in:
- NADPH + O2 + H+ + Calcitriol => H2O + NADP + Calcitetrol (rxn16357, EC 1.14.13.126)
- O2 + 2 H+ + Calcitriol + 2 Reduced-adrenal-ferredoxins <=> H2O + Calcitetrol + 2 Oxidized-adrenal-ferredoxins (rxn42820)
- O2 + 2 H+ + Calcitriol + 2 Reduced adrenodoxin <=> H2O + 2 Oxidized adrenodoxin + calcitetrol (rxn49654)
- O2 + 2 H+ + Calcitriol + 2 Reduced adrenodoxin <=> H2O + 2 Oxidized adrenodoxin + 1alpha,23S,25-trihydroxycholecalciferol (rxn52762)
- UDPglucuronate + Calcitriol <=> UDP + H+ + calcitriol 25-O-(beta-D-glucuronide) (rxn53977)